ece2b (ZFIN:ZDB-GENE-131120-140)
Organism: Danio rerio
Type: Gene Ontology causal activity model

Annotated activities:
- ece2b acts causally upstream of or within pigment cell development [mutant phenotype: PMID 24857848]
- ece2b acts causally upstream of or within melanocyte differentiation [mutant phenotype: PMID 28181494]